rhyncophylline
Mus musculus, Comparative Toxicogenomics Database, MeSH C052714

Rhyncophylline results in increased expression of mRNA:
- Tollip (PMID 33838153)

Rhyncophylline results in increased expression of protein:
- Tollip (PMID 33838153)

Interactions in context:
- rhyncophylline inhibits the reaction [Paraquat results in decreased expression of HMOX1 mRNA] (PMID 33838153)
- rhyncophylline inhibits the reaction [Paraquat results in increased phosphorylation of IRAK1 protein] (PMID 33838153)
- TOLLIP protein promotes the reaction [rhyncophylline inhibits the reaction [Paraquat results in increased phosphorylation of IRAK1 protein]] (PMID 33838153)
- rhyncophylline inhibits the reaction [Paraquat results in increased secretion of LCN2 protein] (PMID 33838153)
- rhyncophylline inhibits the reaction [Paraquat results in decreased expression of NFE2L2 protein] (PMID 33838153)
- rhyncophylline inhibits the reaction [Paraquat results in decreased expression of NQO1 mRNA] (PMID 33838153)
- rhyncophylline promotes the reaction [Paraquat results in increased expression of TOLLIP mRNA] (PMID 33838153)
- rhyncophylline promotes the reaction [Paraquat results in increased expression of TOLLIP protein] (PMID 33838153)

Effects on cell and tissue processes:
- rhyncophylline inhibits the reaction [Paraquat results in decreased creatinine metabolic process], in Serum (PMID 33838153)
- rhyncophylline inhibits the reaction [[Paraquat results in decreased creatinine metabolic process] which results in increased abundance of Creatinine], in Serum (PMID 33838153)
- rhyncophylline inhibits the reaction [Paraquat results in increased glutathione metabolic process], in Kidney (PMID 33838153)
- rhyncophylline inhibits the reaction [[Paraquat results in increased glutathione metabolic process] which results in decreased abundance of Glutathione], in Kidney (PMID 33838153)
- rhyncophylline inhibits the reaction [Paraquat results in increased lipid oxidation], in Kidney (PMID 33838153)
- rhyncophylline inhibits the reaction [Paraquat results in increased lipid oxidation], in Kidney Tubules, Epithelial Cells, Cell Line (PMID 33838153)
- rhyncophylline inhibits the reaction [[Paraquat results in increased lipid oxidation] which results in increased abundance of Malondialdehyde], in Kidney (PMID 33838153)
- rhyncophylline inhibits the reaction [[Paraquat results in increased lipid oxidation] which results in increased abundance of Malondialdehyde], in Kidney Tubules, Epithelial Cells, Cell Line (PMID 33838153)
- rhyncophylline inhibits the reaction [Paraquat results in increased negative regulation of cell population proliferation], in Kidney Tubules, Epithelial Cells, Cell Line (PMID 33838153)
- rhyncophylline inhibits the reaction [Paraquat results in increased negative regulation of mitochondrial membrane potential], in Kidney Tubules, Epithelial Cells, Cell Line (PMID 33838153)
- TOLLIP protein promotes the reaction [rhyncophylline inhibits the reaction [Paraquat results in increased negative regulation of mitochondrial membrane potential]], in Kidney Tubules, Epithelial Cells, Cell Line (PMID 33838153)
- rhyncophylline inhibits the reaction [Paraquat results in increased negative regulation of superoxide dismutase activity], in Kidney (PMID 33838153)
- rhyncophylline inhibits the reaction [Paraquat results in increased positive regulation of apoptotic process], in Kidney (PMID 33838153)
- rhyncophylline inhibits the reaction [Paraquat results in increased positive regulation of reactive oxygen species biosynthetic process], in Kidney Tubules, Epithelial Cells, Cell Line (PMID 33838153)
- rhyncophylline inhibits the reaction [Paraquat results in increased positive regulation of reactive oxygen species biosynthetic process], in Kidney (PMID 33838153)
- TOLLIP protein promotes the reaction [rhyncophylline inhibits the reaction [Paraquat results in increased positive regulation of reactive oxygen species biosynthetic process]], in Kidney Tubules, Epithelial Cells, Cell Line (PMID 33838153)
- rhyncophylline inhibits the reaction [Paraquat results in increased positive regulation of release of cytochrome c from mitochondria], in Kidney Tubules, Epithelial Cells, Cell Line (PMID 33838153)
- rhyncophylline inhibits the reaction [Paraquat results in increased positive regulation of release of cytochrome c from mitochondria], in Kidney (PMID 33838153)
- rhyncophylline inhibits the reaction [Paraquat results in decreased urate metabolic process], in Serum (PMID 33838153)
- rhyncophylline inhibits the reaction [[Paraquat results in decreased urate metabolic process] which results in increased abundance of Urea], in Serum (PMID 33838153)
